MNXR156097: 3 hydroxyacyl CoA dehydratase 3 hydroxy 6 acetylthiohexanoyl CoA

Reaction: 3 Hydroxy 6 acetylthiohexanoyl CoA (MNXM1091758) = 6 acetylthiohex 2 enoyl CoA (MNXM1091994) + H2O (WATER)
Not balanced or not checked.
Compounds:
- 3 Hydroxy 6 acetylthiohexanoyl CoA (MNXM1091758; biggM:3h6athcoa)
- 6 acetylthiohex 2 enoyl CoA (MNXM1091994; biggM:6ath2coa)
- H2O (WATER; mnx:WATER), H2O, charge 0, SMILES [H]O[H]

The same reaction in each source database:
- BiGG ECOAH23 (3 hydroxyacyl CoA dehydratase 3 hydroxy 6 acetylthiohexanoyl CoA): 3 Hydroxy 6 acetylthiohexanoyl CoA = H2O H2O + 6 acetylthiohex 2 enoyl CoA
